Icmt, isoprenylcysteine carboxyl methyltransferase (Rattus norvegicus)

Lipid-related gene in the LIPID MAPS Proteome Database (LMP012923). Gene ID 170818. UniProt G3V7G5.

Synonyms: fcmt;
Alternate names: protein-S-isoprenylcysteine O-methyltransferase; PPMT; pcCMT; prenylcysteine carboxyl methlytransferase; prenylcysteine carboxyl methyltransferase; farnesyl cysteine carboxyl methyltransferase; prenylated protein carboxyl methyltransferase;
Map Location: 5q36
Summary: mouse homolog is an enzyme necessary for carboxyl methylation; required for isoprenylation of Ras [RGD, Feb 2006]
KEGG pathways: Terpenoid backbone biosynthesis
GO function: cAMP response element binding protein binding (IEA); protein C-terminal S-isoprenylcysteine carboxyl O-methyltransferase activity (IEA)
GO process: in utero embryonic development (IEA); liver development (IEA); multicellular organism growth (IEA); positive regulation of cell proliferation (IEA); protein localization (IEA); regulation of Ras protein signal transduction (IEA)
GO component: endoplasmic reticulum (IEA); integral component of membrane (IEA)
Domains: Isoprenylcysteine carboxyl methyltransferase; Protein-S-isoprenylcysteine O-methyltransferase